Proposed scheme for a phosgene synthesis using [NEt3Me]Cl as a catalyst coupled with a subsequent phosgenation of amines and chlorine regeneration
Novel synthetic pathway for the production of phosgene. Patrick Voßnacker, et al. Sci Adv. 2021 Sep;7(40):eabj5186. PMC8480918, F5

Candidate Homo sapiens genes, from OCR of the figure and alias matching: NLRP4, TIMP1, ADGRL2, CCDC80, DCLK2, ERVW-5
